Organism: Homo sapiens
Source: miRTarBase
Content: experimentally tested microRNA to target interactions; genes are those of the organism named

Weak evidence from HITS-CLIP, PMID 19536157 (13):
- NPTX2 (neuronal pentraxin 2)
- IL12B (interleukin 12B)
- TOP2B (DNA topoisomerase II beta)
- DGKH (diacylglycerol kinase eta)
- DNAAF9 (dynein axonemal assembly factor 9)
- PPP1R16B (protein phosphatase 1 regulatory subunit 16B)
- FAM131B (family with sequence similarity 131 member B)
- TNFAIP8 (TNF alpha induced protein 8)
- PRRC1 (proline rich coiled-coil 1)
- KLF13 (KLF transcription factor 13)
- ZFP36L1 (ZFP36 like 1 zinc finger CCCH-type)
- BTN3A2 (butyrophilin subfamily 3 member A2)
- PDE4DIP (phosphodiesterase 4D interacting protein)

Weak evidence from HITS-CLIP, PMID 23313552 (2):
- CERK (ceramide kinase)
- SMNDC1 (survival motor neuron domain containing 1)

Weak evidence from HITS-CLIP, PMID 23824327 (24):
NUCB1, ATP9A, GATAD1, AGTRAP, CHST6, BSND, LATS1, CDON, GRIN2B, SH3PXD2A, ANKRD28, SYNJ2BP, ATXN7L3, PDE3A, MUC4, FMO4, ZNF566, GRIPAP1, LYPLA1, RALY, POC1A, ZNF878, MLXIP, SLC31A1

Weak evidence from HITS-CLIP, PMID 24906430 (1):
MGAT4C

Weak evidence from PAR-CLIP, PMID 21572407 (3):
CBX4, MAPK1, RHOB

Weak evidence from PAR-CLIP, PMID 22012620 (5):
- GPR180 (G protein-coupled receptor 180)
- STYK1 (STY kinase 1)
- SLC39A14 (solute carrier family 39 member 14)
- ATF3 (activating transcription factor 3)
- BDP1 (BDP1 general transcription factor IIIB subunit)

Weak evidence from PAR-CLIP, PMID 22100165 (1):
LIFR

Weak evidence from PAR-CLIP, PMID 22291592 (1):
NPY4R

Weak evidence from PAR-CLIP, PMID 23446348 (3):
CDC5L, HOXB6, YOD1

Weak evidence from PAR-CLIP, PMID 23592263 (2):
- IMPDH1P11 (inosine monophosphate dehydrogenase 1 pseudogene 11)
- TPM3 (tropomyosin 3)

Weak evidence from PAR-CLIP, PMID 24398324 (3):
DNAJA1 GNA13 GPR137C

Weak evidence from PAR-CLIP, PMID 26701625 (5):
ADD1, KHNYN, LGALS3BP, POFUT4, RAB7A

Weak evidence from PAR-CLIP, PMID 27292025 (3):
- METTL2B (methyltransferase 2B, tRNA N3-cytidine)
- PROSER3 (proline and serine rich 3)
- TXNL4A (thioredoxin like 4A)

microRNA: hsa-miR-3614-3p
